Hydroxyacylglutathione hydrolase, mitochondrial (gene HAGH, UniProt Q3B7M2, BMDBP01261)

Organism: Bos taurus
Type: enzyme
EC: 3.1.2.6
General function: Involved in hydroxyacylglutathione hydrolase activity
Specific function: Thiolesterase that catalyzes the hydrolysis of S-D-lactoyl-glutathione to form glutathione and D-lactic acid.

Associated metabolites:
Glutathione

Pathways:
(R)-lactate from methylglyoxal: step 2/2; Methylglyoxal degradation; Pyruvaldehyde Degradation (SMP0087210); Pyruvate Metabolism (SMP0087231); Secondary metabolite metabolism